Kynurenine pathway represents one of three routes for NAD+ production or recycling
Kynurenine pathway, NAD+ synthesis, and mitochondrial function: targeting tryptophan metabolism to promote longevity and healthspan. Raul Castro-Portuguez, et al. Exp Gerontol. ;132:110841-110841. PMC7053056, F1

The enzymatic degradation of the essential amino acid tryptophan (TRP) through the series of reactions catalyzed by rate-limiting enzymes culminates in de novo synthesis of NAD+ constitutes one of the two major branches of the kynurenine pathway. The other major branch converts kynurenine (KYN) to the neuroactive metabolite kynurenic acid (KA). Cells can also generate NAD+ from nicotinic acid (NA) through the Preiss-Handler pathway, or from nicotinamide riboside (NR) through the salvage pathway. Note that mammalian genomes contain the enzyme nicotinamide phosphoribosyltransferase (NAMPT), which converts nicotinamide (NAM) to nicotinamide mononucleotide (NMN), but not the enzyme nicotinamides (NAMase), which converts NAM to NA, while the invertebrate C. elegans and D. melanogaster genomes contain NAMase but not NAMPT. Thus mammals recycle NAM through the salvage pathway, while invertebrates recycle NAM through the Preiss-Handler pathway. Each catalytic step is annotated with the human or C. elegans gene encoding the corresponding enzyme. Enzymes (enzyme symbol: human gene/worm gene): indoleamine 2,3-dioxygenase (IDO: IDO1,2/--); tryptophan 2,3-dioxygenase (TDO: TDO2/tdo-2); arylformamidase (AFMID: AFMID/afmd-1,2); kynurenine aminotransferase (KYAT: AADAT, CCBL1,2/nkat-1,3, tatn-1); glutamic-oxaloacetic transaminase (GOT: GOT2/got-2.1,2.2); kynurenine 3-monooxygenase (KMO: KMO/kmo-1,2); kynureninase (KYNU: KYNU/kynu-1); 3-hydroxyanthranilate 3,4-dioxygenase (HAAO: HAAO/haao-1); and aminocarboxymuconate-semialdehyde decarboxylase (ACMSD: ACMSD/acsd-1), quinolinate phosphoribosyl transferase (QPRT: QPRT/umps-1), nicotinate phosphoribosyltransferase (NAPRT: NAPRT/nprt-1), nicotinamide nucleotide adenylyltransferase (NMNAT: NMNAT1,2,3/nmat-1,2), NAD synthetase (NADSYN: NADSYN1/qns-1), NAD kinase (NADK: NADK,2/nadk-1,2), nicotinamide riboside kinase (NMRK: NMRK1,2/nmrk-1), nicotinamide phosphoribosyltransferase (NAMPT: NAMPT/-), ADP-ribosyltransferase (ART: ART1–5/--), poly(ADP-ribose polymerase 1–16 (PARP: PARP1–16/parp-1,2), poly(ADP-ribose) glycohydrolase (PARG: PARG/parg-1,2), sterile alpha and TIR motif containing (SARM: SARM1/tir-1), sirtuin NAD-dependent protein deacetylase (SIRT: SIRT1-7/sir-2.1,2.2,2.3,2.4). Metabolites: tryptophan (TRP); Nformylkynurenine (NFK); kynurenine (KYN); kynurenic acid (KA); 3-hydroxykynurenine (3HK); 3-hydroxyanthranilic acid (3HAA); anthranilic acid (AA); xanthurenic acid (XA); 2-amino-3-carboxymuconic semialdehyde (ACMSA); 2-aminomuconic semialdehyde (AMSA); and quinolinic acid (QA); glutaryl-coenzyme A (Glutaryl CoA); picolinic acid (PA); nicotinic acid (NA); nicotinic acid mononucleotide (NAMN); nicotinic acid adenine dinucleotide (NAAD); nicotinamide adenine dinucleotide (NAD+/NADH); nicotinamide adenine dinucleotide phosphate (NADP+/NADPH); nicotinamide (NAM); nicotinamide mononucleotide (NMN); nicotinamide riboside (NR).

Text mining of the figure suggests these Homo sapiens genes: IDO2, IDO1, ID2, AADAT, GOT2, AFMID, KYNU, HAAO, NAPRT, NAMPT, QPRT, ART5, ART3, ART4, PARP16, PARP4, PARP8, PARP9, PARP6, PARP3, PARP11, PARP10, PARP14, PARP15, PARP12, PARG, SARM1, SIRT3, SIRT5, SIRT2, SIRT1, SIRT6, SIRT4, SIRT7, ACMSD, NMNAT1, NMNAT3, NMNAT2, NADSYN1, NADK, NADK2, NMRK1, NMRK2
